Mvk, mevalonate kinase (Mus musculus)
=====================================

Lipid-related gene in the LIPID MAPS Proteome Database (LMP001743). Gene ID 17855. UniProt Q9R008.

Synonyms: 2310010A05Rik; AI256848; AI414037; MK
Map Location: 5 F 5 55.99 cM
EC Number: 2.7.1.36
Catalytic Activity: ATP + (R)-mevalonate = ADP + (R)-5- phosphomevalonate.
Enzyme Regulation: Farnesyl- and geranyl-pyrophosphates are competitive inhibitors. {ECO:0000250}.
Function: May be a regulatory site in cholesterol biosynthetic pathway.
Pathway: Isoprenoid biosynthesis; isopentenyl diphosphate biosynthesis via mevalonate pathway; isopentenyl diphosphate from (R)-mevalonate: step 1/3.
Similarity: Belongs to the GHMP kinase family. Mevalonate kinase subfamily. {ECO:0000305}.
Subcellular Location: Cytoplasm {ECO:0000250}.
Subunit: Homodimer. {ECO:0000250}.
KEGG pathways: Peroxisome; Terpenoid backbone biosynthesis
GO function: ATP binding (IEA); mevalonate kinase activity (IDA)
GO process: cholesterol biosynthetic process (IEA); isopentenyl diphosphate biosynthetic process, mevalonate pathway (IEA); negative regulation of inflammatory response (IEA)
GO component: cytosol (IEA); extracellular vesicular exosome (IEA)
Domains: GHMP kinase N-terminal domain; GHMP kinase, ATP-binding, conserved site; GHMP kinase, C-terminal domain; Mevalonate kinase; Mevalonate/galactokinase; Ribosomal protein S5 domain 2-type fold; Ribosomal protein S5 domain 2-type fold, subgroup